Organism: Escherichia coli K-12 MG1655
General function: regulation of cell shape
Specific function: Required for morphogenesis under gluconeogenic growth conditions.

Gene Ontology:
Function: cytoplasm; regulation of cell shape

Protein: Putative gluconeogenesis factor (ybhK, b0780, UniProt P75767)